# 2'-O-Methyllicodione
KEGG compound C02922

[Properties]
- Formula: C16H14O5
- Exact mass: 286.0841
- Mol weight: 286.28

[Reactions]
- S-Adenosyl-L-methionine + Licodione <=> S-Adenosyl-L-homocysteine + 2'-O-Methyllicodione (R03623, EC 2.1.1.65)

[Classification]
- Lipids > PK  Polyketides > PK12 Flavonoids > PK1212 Chalcones and dihydrochalcones

[Cross-references]
- PubChem: 5845
- ChEBI: 15789
- LIPIDMAPS: LMPK12120397
- KNApSAcK: C00006995
- J-GLOBAL: J2.743.776A
